MNXR201503: reaction in the MetaNetX namespace

Reaction: 2 Na(+) [side 1] + glycine betaine [side 1] + chloride [side 1] = 2 Na(+) [side 2] + glycine betaine [side 2] + chloride [side 2]
Mass and charge balanced. Transport between compartments.
Compounds:
- Na(+) (MNXM27; chebi:29101), Na, charge 1, SMILES [Na+]
- glycine betaine (MNXM289; chebi:17750), C5H11NO2, charge 0, SMILES C[N+](C)(C)CC(=O)[O-]
- chloride (MNXM735978; chebi:17996), Cl, charge -1, SMILES [Cl-]

The same reaction in each source database:
- Rhea 70735: glycine betaine(out) + chloride(out) + 2 Na(+)(out) = glycine betaine(in) + chloride(in) + 2 Na(+)(in)
